Novobiocin biosynthesis in an unnamed organism
Subsystem of iRhto1108C (BioModels MODEL2408140001), a genome-scale metabolic model of an unnamed organism. It holds 2 reactions and 5 genes.
The model assigns no subsystems; reactions are grouped by the KEGG pathway of their KEGG reaction, so a group may be only a fragment of its pathway.

- 3-(4-hydroxyphenyl)pyruvate + L-glutamate <=> 2-oxoglutarate + L-tyrosine in the cytoplasm. tyrosine transaminase (EC 2.6.1.1), encoded by ARO8 or BNA3,ALT2.
- 3-(4-hydroxyphenyl)pyruvate + L-glutamate => 2-oxoglutarate + L-tyrosine in the peroxisome. tyrosine transaminase (EC 2.6.1.1), encoded by AAT2 or rt1784 or rt5562.

Genes: ARO8, BNA3,ALT2, AAT2, rt1784, rt5562